Cell Line Mapping of Colorectal Cancer Progression Through Driver Mutations
Exploring Experimental Models of Colorectal Cancer: A Critical Appraisal from 2D Cell Systems to Organoids, Humanized Mouse Avatars, Organ-on-Chip, CRISPR Engineering, and AI-Driven Platforms—Challenges and Opportunities for Translational Precision Oncology. Ahad Al-Kabani, et al. Cancers (Basel). 2025 Jul;17(13). PMC12248563, F2

Cell Line Mapping of Colorectal Cancer Progression Through Driver Mutations. This diagram illustrates the progression of CRC from healthy colon epithelium to metastasis, highlighting key driver mutations and the cell lines best suited to model each stage. It connects specific mutations to pathway activations described in Figure 1. Notably, the signaling pathways detailed in Figure 1 are central to this progression, as mutations in genes like APC initiate the process via Wnt/β-catenin activation, followed by KRAS mutations driving further progression through MAPK signaling. Accumulation of mutations, including TP53 loss, ultimately leads to metastasis, demonstrating the interconnected roles of these pathways in the multistep development of CRC. The figure provides a resource for selecting appropriate cell lines when studying the chronological molecular events in CRC tumorigenesis

Possible Homo sapiens genes, matched automatically to the figure's text: APC, KRAS, DCC, BRAF, PTEN, TGFBR2, FZD10, NRAS, ERBB2, ERBB3, DLD
Possible Mus musculus genes, matched automatically to the figure's text: Apc, Kras, Dcc, Braf, Pten, Tgfbr2, Fzd10, Nras, Erbb2, Erbb3, Dld
